One subsystem of Published model T_Maritima, a genome-scale metabolic model of Thermotoga maritima MSB8: 7 reactions and 6 genes.
The model file names no subsystems; reactions are grouped by the subsystem or pathway that their identifiers have in BiGG, VMH, KEGG or MetaCyc, so a group may be only a fragment of its pathway.

- sn-Glycero-3-phosphocholine + H2O -> Choline + Glycerol 3-phosphate + H+ in the cytoplasm. Glycerophosphodiester phosphodiesterase (Glycerophosphocholine) (EC 3.1.4.2, 3.1.4.46), encoded by TM_1621.
- Glycerol 3-phosphate + Palmitoyl-ACP (n-C16:0ACP) -> 1-hexadecanoyl-sn-glycerol 3-phosphate + acyl carrier protein in the cytoplasm. glycerol-3-phosphate acyltransferase (C16:0) (EC 2.3.1.15), no gene assigned.
- 1-hexadecanoyl-sn-glycerol 3-phosphate + Palmitoyl-ACP (n-C16:0ACP) -> acyl carrier protein + 1,2-dihexadecanoyl-sn-glycerol 3-phosphate in the cytoplasm. 1-hexadecanoyl-sn-glycerol 3-phosphate O-acyltransferase (n-C16:0) (EC 2.3.1.51), encoded by TM_1693.
- CTP + H+ + 1,2-dihexadecanoyl-sn-glycerol 3-phosphate -> CDP-1,2-dihexadecanoylglycerol + Diphosphate in the cytoplasm. CDP-diacylglycerol synthetase (n-C16:0) (EC 2.7.7.41), encoded by TM_1397.
- CDP-1,2-dihexadecanoylglycerol + Glycerol 3-phosphate -> CMP + H+ + Phosphatidylglycerophosphate (dihexadecanoyl, n-C16:0) in the cytoplasm. Phosphatidylglycerol synthase (n-C16:0) (EC 2.7.8.5), encoded by TM_1861.
- Glycerol 3-phosphate + NAD+ <-> Dihydroxyacetone phosphate + H+ + NADH in the cytoplasm. glycerol-3-phosphate dehydrogenase (NAD) (EC 1.1.1.8, 1.1.1.94), encoded by TM_1432 or TM_0378.
- sn-Glycero-3-phosphoethanolamine + H2O -> Ethanolamine + Glycerol 3-phosphate + H+ in the cytoplasm. Glycerophosphodiester phosphodiesterase (Glycerophosphoethanolamine) (EC 3.1.4.2, 3.1.4.46), encoded by TM_1621.

Subsystem: Glycerophospholipid metabolism